Compound: Phaseoloside D
KEGG compound C08967

## Properties
- Formula: C65H104O31
- Exact mass: 1380.6562
- Mol weight: 1381.50

## Classification
- Phytochemical compounds > Terpenoids > Triterpenoids (C30) > Others

## Cross-references
- CAS: 30937-16-7
- PubChem: 11159
- ChEBI: 8046
- KNApSAcK: C00003541
- NIKKAJI: J2.767.555G
